Type: complex
Organism: Homo sapiens

Curated causal relations that act on it:
- DAMPS (stimulus) up-regulates [this complex] (indirect).
  Evidence (PMID 25720354; Homo sapiens): APCs have several cell surface receptors that facilitate antigen entry into antigen-processing compartments through clathrin-mediated endocytosis.
- PAMPs (stimulus) up-regulates [this complex] (indirect).
  Evidence (PMID 25720354; Homo sapiens): APCs have several cell surface receptors that facilitate antigen entry into antigen-processing compartments through clathrin-mediated endocytosis.
- 1-phosphatidyl-1D-myo-inositol 4,5-bisphosphate (small molecule) is a component of [this complex].
  Evidence (PMID 23103167; Homo sapiens): Clathrin-coated pits and vesicles are diffraction-limited objects with typical diameters ranging between 75 and 130 nm. The smaller ∼75 nm coats contain at least 36 copies of clathrin, a heterohexameric protein of three heavy chains and three light chains, and about half that number of copies of the heterotetrameric AP adaptor complex   Intracellular clathrin-coated vesicles contain AP1 or AP3 adaptors
- AP-3 complex (complex: AP3B1, AP3D1, AP3S1, AP3M1) is a component of [this complex].
  Evidence (PMID 23103167; Homo sapiens): Clathrin-coated pits and vesicles are diffraction-limited objects with typical diameters ranging between 75 and 130 nm. The smaller ∼75 nm coats contain at least 36 copies of clathrin, a heterohexameric protein of three heavy chains and three light chains, and about half that number of copies of the heterotetrameric AP adaptor complex   Intracellular clathrin-coated vesicles contain AP1 or AP3 adaptors
- CLTA (Clathrin light chain A) is a component of [this complex].
  Evidence (PMID 23103167; Homo sapiens): Clathrin-coated pits and vesicles are diffraction-limited objects with typical diameters ranging between 75 and 130 nm. The smaller ∼75 nm coats contain at least 36 copies of clathrin, a heterohexameric protein of three heavy chains and three light chains, and about half that number of copies of the heterotetrameric AP adaptor complex   Intracellular clathrin-coated vesicles contain AP1 or AP3 adaptors
- CLTB (Clathrin light chain B) is a component of [this complex].
  Evidence (PMID 23103167; Homo sapiens): Clathrin-coated pits and vesicles are diffraction-limited objects with typical diameters ranging between 75 and 130 nm. The smaller ∼75 nm coats contain at least 36 copies of clathrin, a heterohexameric protein of three heavy chains and three light chains, and about half that number of copies of the heterotetrameric AP adaptor complex   Intracellular clathrin-coated vesicles contain AP1 or AP3 adaptors
- CLTC (Clathrin heavy chain 1) is a component of [this complex].
  Evidence (PMID 23103167; Homo sapiens): Clathrin-coated pits and vesicles are diffraction-limited objects with typical diameters ranging between 75 and 130 nm. The smaller ∼75 nm coats contain at least 36 copies of clathrin, a heterohexameric protein of three heavy chains and three light chains, and about half that number of copies of the heterotetrameric AP adaptor complex   Intracellular clathrin-coated vesicles contain AP1 or AP3 adaptors
- CLTCL1 (Clathrin heavy chain 2) is a component of [this complex].
  Evidence (PMID 23103167; Homo sapiens): Clathrin-coated pits and vesicles are diffraction-limited objects with typical diameters ranging between 75 and 130 nm. The smaller ∼75 nm coats contain at least 36 copies of clathrin, a heterohexameric protein of three heavy chains and three light chains, and about half that number of copies of the heterotetrameric AP adaptor complex   Intracellular clathrin-coated vesicles contain AP1 or AP3 adaptors
- Neuronal AP-3 (complex: AP3D1, AP3M2, AP3S2, AP3B2) is a component of [this complex].
  Evidence (PMID 23103167; Homo sapiens): Clathrin-coated pits and vesicles are diffraction-limited objects with typical diameters ranging between 75 and 130 nm. The smaller ∼75 nm coats contain at least 36 copies of clathrin, a heterohexameric protein of three heavy chains and three light chains, and about half that number of copies of the heterotetrameric AP adaptor complex   Intracellular clathrin-coated vesicles contain AP1 or AP3 adaptors

Regulated entity: AP-3/clathrin vescicle
Identifier: SIGNOR-C250
Members: 1-phosphatidyl-1D-myo-inositol 4,5-bisphosphate, CLTA, CLTB, CLTCL1, CLTC, AP-3 complex, Neuronal AP-3